# nitrite:nitrite oxidoreductase
KEGG reaction R09751

[Equation]
3 Nitrite <=> 2 Nitric oxide + Nitrate + H2O

[Compounds]
  H2O (C00001, H2O)
  Nitrite (C00088, HNO2)
  Nitrate (C00244, HNO3)
  Nitric oxide (C00533, NO)

[Substrate-product pairs]
  Nitrite / Nitric oxide (RC00086)
  Nitrite / Nitrate (RC02812)

[Enzymes]
  nitrite dismutase (EC 1.7.6.1)

[Cross-references]
  RHEA: 31370
